Automatic matches of the figure's words to Homo sapiens gene names (unchecked): BCR, CD40, PLCG2, BTK, BCL10, MALT1

Caption: Activation of c-Rel signaling by the canonical NF-κB pathway in B cells. Major signaling and regulatory components described in the main text are illustrated. (1) Cardinal triggers of c-Rel signaling include B cell receptor (BCR), toll-like receptor (TLR) or CD40 stimulation. (2) In Btk-deficient B cells c-Rel DNA-binding activity is strongly reduced following stimulation. (3) The paracaspase mucosa-associated lymphoid tissue protein 1 (MALT1) which is part of the CBM complex is specifically required for BCR signal-induced c-Rel nuclear translocation. (4) In mature B cells the predominant NF-κB dimers are formed by c-Rel and p50. (5) c-Rel is sequestered in the cytoplasm by interaction with the inhibitory proteins IκBα, IκBβ and IκBε. Various upstream stimuli of canonical NF-κB signaling can target these IκB proteins for proteasomal degradation. (6) c-Rel is modified on a post-translational level. These post-translational modifications (M) can influence c-Rel transactivation and transforming activity. (7) Once released from the inhibitory IκB proteins, c-Rel translocates into the nucleus and binds to κB target sites to exert its function as a transcription factor. (8) PI3K signaling contributes to maintaining c-Rel levels in B cells. (9) Regulation of c-Rel is mediated by ubiquitination and subsequent proteasomal degradation. (10) REL mRNA levels are controlled on a post-transcriptional level. References as well as further details and abbreviations are provided in the main text. In addition to references cited in the main text, the content of this figure is based on Okkenhaug and Vanhaesebroeck, 2003 [], Siebenlist et al. 2005 [], and Murphy et al. 2007 []. P, phosphorylation; U, ubiquitination; M, post-translational modification.
Paper: The Unsolved Puzzle of c-Rel in B Cell Lymphoma. Maike Kober-Hasslacher, et al. Cancers (Basel). 2019 Jul;11(7):941. PMC6678315, F2
Pathway figure: Activation of c-Rel signaling by the canonical NFKB pathway in B cells
